EC 1.14.15.24: beta-carotene 3-hydroxylase (BRENDA) (part 2 of 3)
Reaction: beta-carotene + 2 reduced ferredoxin [iron-sulfur] cluster + H+ + O2 = beta-cryptoxanthin + 2 oxidized ferredoxin [iron-sulfur] cluster + H2O

Cofactors:
- NADPH (1 mM) yields 2.5fold elevation in activity; Alcaligenes sp., Pantoea ananatis [Fraser 1997]
- NADPH is not required for activity; Arabidopsis thaliana [Inoue 2004]
- non-heme hydroxylase; Arabidopsis thaliana [Fiore 2006]
- the beta-carotene hydroxylase reaction proceeds in the absence of externally added cofactors. However, electron donors, such as NAD, NADPH, and ascorbate were able to stimulate the reaction; Pantoea agglomerans [Hundle 1993]
- the monooxygenase cofactors consist of FAD, NADPH, and ATP. This cofactor combination increases the activity of CrtZ about 1.5fold compared to the control; Alcaligenes sp., Pantoea ananatis, Agrobacterium aurantiacum [Fraser 1997]
- cytochrome P450 (the enzyme is a cytochrome P450 monooxygenase); Phaffia rhodozyma [Martin 2008]
- FAD; Alcaligenes sp., Pantoea ananatis, Agrobacterium aurantiacum [Fraser 1997]
- Ferredoxin (reduced ferredoxin is required for activity); Arabidopsis thaliana [Inoue 2004]
- Ferredoxin (the hydroxylase is strictly dependent upon reduced ferredoxin which cannot be replaced by NADPH); Capsicum annuum [Bouvier 1998]
- heme; Thermus thermophilus [Momoi 2006]
- NADPH (NADPH (1 mM) yields 2.5fold elevation in activity); Agrobacterium aurantiacum [Fraser 1997]

Metals and ions:
- the addition of Mg2+ and Mn2+ to the incubations individually and in combination has no stimulatory effect; Alcaligenes sp., Pantoea ananatis, Agrobacterium aurantiacum [Fraser 1997]
- Fe2+ (all incubations containing Fe2+ possess an activity higher than the control value, indicating that Fe2+ is the most influential effector); Alcaligenes sp., Pantoea ananatis, Agrobacterium aurantiacum [Fraser 1997]
- Fe2+ (required for activity, the beta-hydroxlyase is a non-heme diiron enzyme); Arabidopsis thaliana [Inoue 2004]
- Iron (BCH1 and BCH2 are non-heme di-iron hydroxylases); Arabidopsis thaliana [Kim 2009]
- Iron (a non-heme di-iron hydroxylase); Ipomoea batatas [Kim 2012]
- Iron (the enzyme is a non-heme di-iron protein); Arabidopsis thaliana [Tian 2003]

Activators (+):
- in the case of CrtZ, about a 6fold elevation of activity is experienced when the dioxygenase mixture (Fe2+, 2-oxoglutarate, ascorbic acid, and catalase) is used; Pantoea ananatis [Fraser 1997]
- in the case of CrtZ, about a 6fold elevation of activity is experienced when the dioxygenase mixture (Fe2+, 2-oxoglutarate, ascorbic acid, and catalase) is used, the addition of the dinucleotides NAD+, NADP+ and flavins FAD, FMN (at a concentration of 1 mM) to the incubations individually and in combination has no stimulatory effect; Agrobacterium aurantiacum [Fraser 1997]
- in the case of CrtZ, about a 6fold elevation of activity is experienced when the dioxygenase mixture (Fe2+, 2-oxoglutarate, ascorbic acid, and catalase) is used. The addition of the dinucleotides NAD+, NADP+ and flavins FAD, FMN (at a concentration of 1 mM) to the incubations individually and in combination has no stimulatory effect; Alcaligenes sp. [Fraser 1997]
- the addition of the dinucleotides NAD+, NADP+ and flavins FAD, FMN (at a concentration of 1 mM) to the incubations individually and in combination has no stimulatory effect; Pantoea ananatis [Fraser 1997]
- CHAPS (0.01% (v/v) promotes small enhancement in activity); Agrobacterium aurantiacum [Fraser 1998]
- deoxycholate (0.01% (v/v) promotes small enhancement in activity); Agrobacterium aurantiacum [Fraser 1998]
- NP-40 (0.01% (v/v) promotes small enhancement in activity); Agrobacterium aurantiacum [Fraser 1998]
- sodium cholate (0.01% (v/v) promotes small enhancement in activity); Agrobacterium aurantiacum [Fraser 1998]
- Triton X-100 (0.01% (v/v) promotes small enhancement in activity); Agrobacterium aurantiacum [Fraser 1998]
- Tween 60 (0.01% (v/v) promotes small enhancement in activity); Agrobacterium aurantiacum [Fraser 1998]

Inhibitors (-):
- 8-hydroxyquinoline (5% residual activity at 1 mM); Capsicum annuum [Bouvier 1998]
- CHAPS (1% (v/v) promotes inhibition of activity); Agrobacterium aurantiacum [Fraser 1998]
- cytochrome c (addition of cytochrome c to the incubation medium inhibits hydroxylase activity); Capsicum annuum [Bouvier 1998]
- deoxycholate (1% (v/v) promotes inhibition of activity); Agrobacterium aurantiacum [Fraser 1998]
- NP-40 (1% (v/v) promotes inhibition of activity); Agrobacterium aurantiacum [Fraser 1998]
- o-phenanthroline (10% residual activity at 1 mM); Capsicum annuum [Bouvier 1998]
- SDS (SDS inhibits activity completely at 0.01% (v/v)); Agrobacterium aurantiacum [Fraser 1998]
- sodium cholate (1% (v/v) promotes inhibition of activity); Agrobacterium aurantiacum [Fraser 1998]
- Triton X-100 (1% (v/v) promotes inhibition of activity); Agrobacterium aurantiacum [Fraser 1998]
- Tween 60 (1% (v/v) promotes inhibition of activity); Agrobacterium aurantiacum [Fraser 1998]

KM:
- 0.00056 mM for echinenone (in 0.4 M Tris/HCl, pH 8.0, at 30°C); Agrobacterium aurantiacum [Fraser 1998]
- 0.001 mM for phoenicoxanthin (in 0.4 M Tris/HCl, pH 8.0, at 30°C); Agrobacterium aurantiacum [Fraser 1998]
- 0.00182 mM for 3-hydroxyechinenone (in 0.4 M Tris/HCl, pH 8.0, at 30°C); Agrobacterium aurantiacum [Fraser 1998]
- 0.0025 mM for beta-carotene (in 0.4 M Tris/HCl, pH 8.0, at 30°C); Agrobacterium aurantiacum [Fraser 1998]
- 0.004 mM for 3'-hydroxyechinenone (in 0.4 M Tris/HCl, pH 8.0, at 30°C); Agrobacterium aurantiacum [Fraser 1998]

Specific activity:
- 100000 µmol/min/mg (using canthaxanthin as substrate, in 0.4 M Tris-HCl, pH 8.0, at 30°C, in dark, aerobic conditions, for 3 h, pH not specified in the publication); Pantoea ananatis [Fraser 1997]
- 1000000 µmol/min/mg (using canthaxanthin as substrate, at 30°C, in dark, aerobic conditions, for 3 h, pH not specified in the publication); Agrobacterium aurantiacum [Fraser 1997]
- 150000 µmol/min/mg (using beta-carotene as substrate, at 30°C, in dark, aerobic conditions, for 3 h, pH not specified in the publication); Agrobacterium aurantiacum [Fraser 1997]
- 467000 µmol/min/mg (using canthaxanthin as substrate, at 30°C, in dark, aerobic conditions, for 3 h, pH not specified in the publication); Alcaligenes sp. [Fraser 1997]
- 57000 µmol/min/mg (using beta-carotene as substrate, at 30°C, in dark, aerobic conditions, for 3 h, pH not specified in the publication); Alcaligenes sp. [Fraser 1997]
- 617000 µmol/min/mg (using beta-carotene as substrate, in 0.4 M Tris-HCl, pH 8.0, at 30°C, in dark, aerobic conditions, for 3 h, pH not specified in the publication); Pantoea ananatis [Fraser 1997]

Function:
- malfunction (a A709G mutation in the beta-carotene hydroxylase gene results in accumulation of beta-carotene and conversion of red to orange color in pepper fruit); Capsicum annuum [Borovsky 2013]
- malfunction (down-regulation of the enzyme in sweet potato confers salt stress tolerance); Ipomoea batatas [Kang 2017]
- malfunction (in the homozygous b1 b2 double mutant both beta-hydroxylase activities are eliminated, but beta-ring-hydroxylated xanthophylls (L, V, and N) still are synthesized, albeit at lower levels than in ecotype Wassilewskija or in either single mutant. Xanthophylls N and V are reduced by 90 and 65%, respectively, and there is a 30% increase in xanthophyll L relative to ecotype Wassilewskija. As with the single beta-hydroxylase mutants, beta-carotene is unchanged relative to the wild type and beta-cryptoxanthin does not accumulate); Arabidopsis thaliana [Tian 2003]
- malfunction (knock-out of the gene reduces lutein and increases alpha-carotene, contributing to sensitivity to intense light); Oryza sativa [Lv 2012]
- malfunction (knockout of DSM2 influences the transcript levels of stress-related basic leucine zipper transcription factor genes); Oryza sativa [Du 2010]
- malfunction (mis-expressing of the individual hydroxylases can impact carotenoids metabolic flux, with the effect of AtB1 over-expression on beta-carotene metabolism being the most pronounced); Arabidopsis thaliana [Kim 2010]
- malfunction (the chy1chy2 double mutant shows reduced conversion of beta-carotene into beta-beta-xanthophylls); Arabidopsis thaliana [Fiore 2006]
- malfunction (the homozygous b1/b2 double mutant does not show obvious growth defects and though beta-carotene-derived xanthophylls are reduced to 20% of wild type levels (much more than either b1 or b2 single mutant), the full complement of alpha- and beta-carotene-derived xanthophylls is still synthesized, albeit beta-carotene-derived xanthophylls are produced at lower levels in the double mutant); Arabidopsis thaliana [Tian 2004]
- metabolism (CrtZ is one of ratelimiting enzymes for astaxanthin ((3S,3'S)-3,3'-dihydroxy-beta,beta-carotene-4,4'-dione) production); marine bacterium P99-3, Brevundimonas sp., Paracoccus sp., Pantoea ananatis [Choi 2006]
- metabolism (a key regulatory enzyme in the beta-beta-branch of carotenoid biosynthesis); Ipomoea batatas [Kim 2012]
- metabolism (the enzyme is involved in lutein biosynthesis and also alpha-carotene hydroxylation); Oryza sativa [Lv 2012]
- metabolism (the enzyme is involved in the astaxanthin biosynthesis pathway); Haematococcus lacustris [Zhou 2017]
- metabolism (the enzyme is involved in the conversion of beta-carotene into astaxanthin); Phaffia rhodozyma [Martin 2008]
- metabolism (the enzyme plays an important role in astaxanthin production); Pantoea ananatis [Lu 2017]
- physiological function (Chx is an important regulatory enzyme in carotenogenesis and its expression may increase in the process of fruit development); Citrus unshiu [Kim 2001]
- physiological function (beta-carotene hydroxylase is necessary for synthesis of essentially all xanthophylls of higher plant chloroplasts); Arabidopsis thaliana [Rissler 2001]
- physiological function (beta-carotene hydroxylase is required during petal development); Adonis aestivalis [Yu 2007]
- physiological function (beta-hydroxylase 1 and 2 are functionally redundant in vivo); Arabidopsis thaliana [Tian 2003]
- physiological function (enzyme expression in transgenic tobacco enhances drought and salt stress resistance by increasing xanthophyll cycle pool); Lycium barbarum [Wu 2015]
- physiological function (the beta-carotene hydroxylase gene DSM2 confers drought and oxidative stress resistance by increasing xanthophylls and abscisic acid synthesis in rice. DSM2 contributes to photosynthetic efficiency and NPQ capacity in rice); Oryza sativa [Du 2010]

Expression:
- the CHX1 gene is not regulated during fruit ripening at the transcriptional level; Citrus unshiu [Kim 2001]
- the CHX2 gene is not regulated during fruit ripening at the transcriptional level; Citrus unshiu [Kim 2001]
- the addition of compounds inducing reactive oxygen species like methyl viologen does not influence transcript levels of carotenoid hydroxylase. No transcript for carotenoid hydroxylase is detected after growth for 4 days under a dark/light cycle and low-light conditions; Haematococcus lacustris [Steinbrenner 2001]
- down-regulated (enzyme down-regulation increases beta-carotene contents (38fold) and total carotenoids in transgenic plant cells and enhances their antioxidant capacity); Ipomoea batatas [Kim 2012]
- down-regulated (in the presence of 3-(3,4-dichlorophenyl)-1,1-dimethylurea, the light induction of carotenoid hydroxylase is abolished); Haematococcus lacustris [Steinbrenner 2001]
- down-regulated (the DSM2 transcript level is slightly suppressed by cold stress); Oryza sativa [Du 2010]
- up-regulated (high-light intensity leads to a transient increase in carotenoid hydroxylase mRNA level. Addition of sodium acetate and ferrous sulfate and increasing the light intensity results in a strong increase in steady-state mRNA level of the carotenoid hydroxylase after 8 h with the highest transcript level of carotenoid hydroxylase at 24 to 48 h); Haematococcus lacustris [Steinbrenner 2001]
- up-regulated (the DSM2 transcript level is induced (7-9fold) by drought and salt treatments and slightly induced by abscisic acid); Oryza sativa [Du 2010]
- up-regulated (there are increased L-carotene hydroxylase mRNA steady state levels after induction of astaxanthin biosynthesis); Haematococcus lacustris [Linden 1999]
- up-regulated (transcript levels of the beta-carotene hydroxylase gene bhy are increased to 182% during flower development); Gentiana lutea [Zhu 2003]

Localisation:
- chloroplast; Oryza sativa, Lycium barbarum [Du 2010, Lv 2012, Wu 2014]
- cytoplasm (exclusively located in the cytoplasm); Pantoea agglomerans [Hundle 1993]
- membrane; Paracoccus sp., Brevundimonas sp. [Misawa 2011]

Source tissue:
- CrtR-b2 transcript levels are absent in leaves and sepals; Solanum lycopersicum [D'Ambrosio 2011]
- anther; Solanum lycopersicum [D'Ambrosio 2011]
- flower; Citrus unshiu, Lycium barbarum [Kim 2001, Wu 2014]
- flower (high expression); Solanum lycopersicum [D'Ambrosio 2011]
- fruit; Capsicum annuum, Citrus unshiu [Bouvier 1998, Kim 2001, Borovsky 2013, Kilcrease 2015]
- fruit (highest expression); Lycium barbarum [Wu 2014]
- fruit (the expression level of peel tissue is higher than that of flesh and pedicel tissues in fruit); Diospyros kaki [Zhao 2011]
- leaf; Arabidopsis thaliana, Oryza sativa, Citrus unshiu, Lycium barbarum, Ipomoea batatas [Tian 2004, Fiore 2006, Deog 2008, Rissler 2001, Tian 2003, Du 2010, Kim 2001, Wu 2014, Kang 2017]
- leaf (preferentially expressed in leaves); Oryza sativa [Lv 2012]
- leaf (relatively low expression in leaves); Adonis aestivalis [Yu 2007]
- leaf sheath; Oryza sativa [Lv 2012]
- pericarp; Capsicum annuum [Kilcrease 2015]
- petal; Gentiana lutea, Solanum lycopersicum [Zhu 2003, D'Ambrosio 2011]
- petal (highest expression); Adonis aestivalis [Yu 2007]
- root; Solanum lycopersicum, Ipomoea batatas, Oryza sativa, Lycium barbarum [D'Ambrosio 2011, Kim 2012, Lv 2012, Wu 2014]
- root (high expression); Adonis aestivalis [Yu 2007]
- seed (relatively low expression in developing seeds); Adonis aestivalis [Yu 2007]
- seedling; Zea mays [Zunjare 2017]
- spikelet; Oryza sativa [Lv 2012]
- stem; Oryza sativa [Lv 2012]
- stem (high expression); Adonis aestivalis [Yu 2007]
- stem (lowest expression); Lycium barbarum [Wu 2014]

Variants:
- mutants chy1chy2lut5 and chy1chy2lut2lut5 show almost no expression of LUT5 and strongly increased expression of LUT1; Arabidopsis thaliana [Fiore 2012]
- H171A (inactive); Capsicum annuum [Bouvier 1998]
- H176A (inactive); Capsicum annuum [Bouvier 1998]
- H184A (inactive); Capsicum annuum [Bouvier 1998]
- H187A (inactive); Capsicum annuum [Bouvier 1998]
- H188A (inactive); Capsicum annuum [Bouvier 1998]
- H245A (inactive); Capsicum annuum [Bouvier 1998]
- H250A (inactive); Capsicum annuum [Bouvier 1998]
- H274A (inactive); Capsicum annuum [Bouvier 1998]
- H275A (inactive); Capsicum annuum [Bouvier 1998]

Subunits:
- x * 34280, calculated from amino acid sequence; Diospyros kaki [Zhao 2011]
- x * 34800, calculated from amino acid sequence; Lycium barbarum [Wu 2014]
- x * 37000, SDS-PAGE; Lycium barbarum [Wu 2014]
- x * 64000, mature enzyme, SDS-PAGE; Oryza sativa [Quinlan 2012]
- homodimer (2 * 34400, calculated from amino acid sequence); Arabidopsis thaliana [Sun 1996]

Molecular weight:
- 22000 Da (SDS-PAGE); Pantoea agglomerans [Hundle 1993]
- 24000-26000 Da (SDS-PAGE); Capsicum annuum [Bouvier 1998]
- 31460 Da (calculated from amino acid sequene); Oryza sativa [Du 2010]
- 34000 Da (estimated from amino acid sequence); Citrus unshiu [Kim 2001]
- 34280 Da (x * 34280, calculated from amino acid sequence); Diospyros kaki [Zhao 2011]
- 34400 Da (2 * 34400, calculated from amino acid sequence); Arabidopsis thaliana [Sun 1996]
- 35000 Da (estimated from amino acid sequence); Adonis aestivalis [Yu 2007]
- 47000 Da (SDS-PAGE); Thermus thermophilus [Momoi 2006]
- 62600 Da (deduced from amino acid sequence); Phaffia rhodozyma [Alvarez 2006]
- 62630 Da (calculated from amino acid sequence); Phaffia rhodozyma [Ojima 2006]
- 64000 Da (x * 64000, mature enzyme, SDS-PAGE); Oryza sativa [Quinlan 2012]

pI:
- 5.8 (deduced from amino acid sequence); Phaffia rhodozyma [Alvarez 2006]
- 8.4 (calculated from amino acid sequence); Lycium barbarum [Wu 2014]
- 9.2 (estimated from amino acid sequence); Adonis aestivalis [Yu 2007]
- 9.4 (calculated from amino acid sequence); Arabidopsis thaliana [Sun 1996]

Thermal stability:
- 65 °C (the enzyme activity disappears completely at 65°C); Thermus thermophilus [Momoi 2006]

Cloning:
- astaxanthin biosynthesis pathway is constructed in Saccharomyces cerevisiae by introducing heterologous CrtZ and CrtW into an existing high beta-carotene producing strain. Both genes crtZ and crtW are codon optimized and expressed under the control of constitutive promoters. Strain SyBE_Sc118060 with CrtW from Brevundimonas vesicularis DC263 and CrtZ from Alcaligenes sp. strain PC-1 achieves the highest astaxanthin yield of 3.1 mg/g dry cell weight; Alcaligenes sp. PC-1 [Wang 2017]
- expressed in calli of Ipomoea batatas cultivar Yulmi; Ipomoea batatas [Kim 2012]
- expressed in Corynebacterium glutamicum; Fulvimarina pelagi [Henke 2016]
- expressed in Dunaliella salina; Chlamydomonas reinhardtii [Simon 2016]
- expressed in Escherichia coli; Pantoea ananatis, Agrobacterium aurantiacum, Paracoccus sp., Brevundimonas sp. [Kim 2003, Fraser 1998, Misawa 2011]
- expressed in Escherichia coli BL21 (DE3) cells; Oryza sativa [Quinlan 2012]
- expressed in Escherichia coli BL21(DE3) cells; Thermus thermophilus, Gentiana lutea, Pantoea agglomerans, Lycium barbarum [Momoi 2006, Zhu 2003, Hundle 1993, Wu 2014]
- expressed in Escherichia coli DH10BZIP cells; Arabidopsis thaliana [Sun 1996]
- expressed in Escherichia coli DH5alpha cells; Capsicum annuum, Phaffia rhodozyma [Bouvier 1998, Ojima 2006]
- expressed in Escherichia coli JM101 cells; Haematococcus lacustris, Alcaligenes sp., Pantoea ananatis, Agrobacterium aurantiacum [Linden 1999, Fraser 1997]
- expressed in Escherichia coli JM109 cells; Thermus thermophilus, marine bacterium P99-3, Brevundimonas sp., Paracoccus sp., Pantoea ananatis [Blasco 2004, Choi 2006]
- expressed in Escherichia coli strain JM101 and in Arabidopsis thaliana under the control of the seed-speciWc napin promoter from Brassica napus; Adonis aestivalis [Yu 2007]
- expressed in Kluyveromyces marxianus strain KY3; Chlamydomonas reinhardtii, Haematococcus lacustris, Chromochloris zofingiensis [Chang 2015]
- expressed in Mucor circinelloides strain MS12; Phaffia rhodozyma [Alvarez 2006]
- expressed in Nicotiana tabacum; Arabidopsis thaliana [Zhao 2014]
- expressed in Nicotiana tabacum cultivar Nipponbare; Oryza sativa [Lv 2012]
- expressed in Nicotiana tabacum cultivar SR-1; Lycium barbarum [Wu 2015]
- expressed in Saccharomyces cerevisiae; Alcaligenes sp. PC-1 [Wang 2017]
- expression in Escherichia coli; Pantoea ananatis [Lu 2017]
- expression of the crtW and crtZ from DC263 in a beta-carotene-accumulating Escherichia coli produces astaxanthin as the predominant carotenoid; Brevundimonas vesicularis [Tao 2006]
- overexpression in Sacharomyces cerecisiae YastD-01; Haematococcus lacustris [Zhou 2017]
- the genes coding for CrtW and CrtZ from Brevundimonas sp. SD212 are introduced into Nicotiana tabacum by transplastomic engineering (plastid-transformation engineering) and expressed successfully; Brevundimonas sp. NBRC 101024 [Shindo 2008]

Purification:
- ammonium sulfate precipitation, phenyl Sepharose column chromatography, and hydroxyapatite column chromatography; Thermus thermophilus [Momoi 2006]
- Ni-NTA column chromatography; Lycium barbarum [Wu 2014]
- Q-Sepharose column chromatography, Talon nickel-affinity resin column chromatography, and Mono Q column chromatography; Capsicum annuum [Bouvier 1998]

References:
[Kim 2003] Kim, I.J.; Ko, K.C.; Nam, T.S.; Kim, Y.W.; Chung, W.I.; Kim, C.S. Expression and activity of citrus phytoene synthase and beta-carotene hydroxylase in Escherichia coli (2003), J. Microbiol., 41, 212-218.
[Alvarez 2006] Alvarez, V.; Rodriguez-Saiz, M.; de la Fuente, J.L.; Gudina, E.J.; Godio, R.P.; Martin, J.F.; Barredo, J.L. The crtS gene of Xanthophyllomyces dendrorhous encodes a novel cytochrome-P450 hydroxylase involved in the conversion of beta-carotene into astaxanthin and other xanthophylls (2006), Fungal Genet. Biol., 43, 261-272.
[Blasco 2004] Blasco, F.; Kauffmann, I.; Schmid, R. CYP175A1 from Thermus thermophilus HB27, the first beta-carotene hydroxylase of the P450 superfamily (2004), Appl. Microbiol. Biotechnol., 64, 671-674.
[Choi 2006] Choi, S.; Matsuda, S.; Hoshino, T.; Peng, X.; Misawa, N. Characterization of bacterial beta-carotene 3,3’-hydroxylases, CrtZ, and P450 in astaxanthin biosynthetic pathway and adonirubin production by gene combination in Escherichia coli (2006), Appl. Microbiol. Biotechnol., 72, 1238-1246.
[Tian 2004] Tian, L.; DellaPenna, D. Progress in understanding the origin and functions of carotenoid hydroxylases in plants (2004), Arch. Biochem. Biophys., 430, 22-29.
[Momoi 2006] Momoi, K.; Hofmann, U.; Schmid, R.; Urlacher, V. Reconstitution of beta-carotene hydroxylase activity of thermostable CYP175A1 monooxygenase (2006), Biochem. Biophys. Res. Commun., 339, 331-336.
[Bouvier 1998] Bouvier, F.; Keller, Y.; DHarlingue, A.; Camara, B. Xanthophyll biosynthesis: Molecular and functional characterization of carotenoid hydroxylases from pepper fruits (Capsicum annuum L.) (1998), Biochim. Biophys. Acta, 1391, 320-328.
[Linden 1999] Linden, H. Carotenoid hydroxylase from Haematococcus pluvialis: cDNA sequence, regulation and functional complementation (1999), Biochim. Biophys. Acta, 1446, 203-212.
[Zhu 2003] Zhu, C.; Yamamura, S.; Nishihara, M.; Koiwa, H.; Sandmann, G. cDNAs for the synthesis of cyclic carotenoids in petals of Gentiana lutea and their regulation during flower development (2003), Biochim. Biophys. Acta, 1625, 305-308.
[Fraser 1998] Fraser, P.D.; Shimada, H.; Misawa, N. Enzymic confirmation of reactions involved in routes to astaxanthin formation, elucidated using a direct substrate in vitro assay (1998), Eur. J. Biochem., 252, 229-236.
[Hundle 1993] Hundle, B.; OBrien, D.; Beyer, P.; Kleining, H.; Hearst, J. In vitro expression and activity of lycopene cyclase and beta-carotene hydroxylase from Erwinia herbicola (1993), FEBS Lett., 315, 329-334.
[Fiore 2006] Fiore, A.; DallOsto, L.; Fraser, P.; Bassi, R.; Giuliano, G. Elucidation of the beta-carotene hydroxylation pathway in Arabidopsis thaliana (2006), FEBS Lett., 580, 4718-4722.
[Sun 1996] Sun, Z.; Gantt, E.; Cunningham, F.X. Cloning and functional analysis of the beta-carotene hydroxylase of Arabidopsis thaliana (1996), J. Biol. Chem., 271, 24349-24352.
[Fraser 1997] Fraser, P.D.; Miura, Y.; Misawa, N. In vitro characterization of astaxanthin biosynthetic enzymes (1997), J. Biol. Chem., 272, 6128-6135.
[Deog 2008] Deog, H.; Yu, J.; Choi, C.; Lee, H.; Park, J.; Dane, F.; Kang, K. Astaxanthin production in transgenic Arabidopsis with chyB gene encoding beta-carotene hydroxylase (2008), J. Plant Biol., 51, 58-63.
[Ojima 2006] Ojima, K.; Breitenbach, J.; Visser, H.; Setoguchi, Y.; Tabata, K.; Hoshino, T.; van den Berg, J.; Sandmann, G. Cloning of the astaxanthin synthase gene from Xanthophyllomyces dendrorhous (Phaffia rhodozyma) and its assignment as a beta-carotene 3-hydroxylase/4-ketolase (2006), Mol. Genet. Genomics, 275, 148-158.
[Rissler 2001] Rissler, H.M.; Pogson, B.J. Antisense inhibition of the beta-carotene hydroxylase enzyme in Arabidopsis and the implications for carotenoid accumulation, photoprotection and antenna assembly (2001), Photosynth. Res., 67, 127-137.
[Kim 2010] Kim, J.; Cheng, K.; Craft, N.; Hamberger, B.; Douglas, C. Over-expression of Arabidopsis thaliana carotenoid hydroxylases individually and in combination with a beta-carotene ketolase provides insight into in vivo functions (2010), Phytochemistry, 71, 168-178.
[Kim 2009] Kim, J.; Smith, J.; Tian, L.; DellaPenna, D. The evolution and function of carotenoid hydroxylases in Arabidopsis (2009), Plant Cell Physiol., 50, 463-479.
[Tian 2003] Tian, L.; Magallanes-Lundback, M.; Musetti, V.; DellaPenna, D. Functional analysis of beta- and epsilon-ring carotenoid hydroxylases in Arabidopsis (2003), Plant Cell, 15, 1320-1332.
[Steinbrenner 2001] Steinbrenner, J.; Linden, H. Regulation of two carotenoid biosynthesis genes coding for phytoene synthase and carotenoid hydroxylase during stress-induced astaxanthin formation in the green alga Haematococcus pluvialis (2001), Plant Physiol., 125, 810-817.
[Du 2010] Du, H.; Wang, N.; Cui, F.; Li, X.; Xiao, J.; Xiong, L. Characterization of the beta-carotene hydroxylase gene DSM2 conferring drought and oxidative stress resistance by increasing xanthophylls and abscisic acid synthesis in rice (2010), Plant Physiol., 154, 1304-1318.
[Kim 2001] Kim, I.; Ko, K.; Kim, C.; Chung, W. Isolation and characterization of cDNAs encoding beta-carotene hydroxylase in Citrus (2001), Plant Sci., 161, 1005-1010.
[Yu 2007] Yu, B.; Lydiate, D.; Schäfer, U.; Hannoufa, A. Characterization of a beta-carotene hydroxylase of Adonis aestivalis and its expression in Arabidopsis thaliana (2007), Planta, 226, 181-192.
[D'Ambrosio 2011] D'Ambrosio, C.; Stigliani, A.; Giorio, G. Overexpression of CrtR-b2 (carotene beta hydroxylase 2) from S. lycopersicum L. differentially affects xanthophyll synthesis and accumulation in transgenic tomato plants (2011), Transgenic Res., 20, 47-60.
[Inoue 2004] Inoue, K. Carotenoid hydroxylation - P450 finally! (2004), Trends Plant Sci., 9, 515-517.
[Fiore 2012] Fiore, A.; DallOsto, L.; Cazzaniga, S.; Diretto, G.; Giuliano, G.; Bassi, R. A quadruple mutant of Arabidopsis reveals a beta-carotene hydroxylation activity for LUT1/CYP97C1 and a regulatory role of xanthophylls on determination of the PSI/PSII ratio (2012), BMC Plant Biol., 12, 50.
[Misawa 2011] Misawa, N. Carotenoid beta-ring hydroxylase and ketolase from marine bacteria-promiscuous enzymes for synthesizing functional xanthophylls (2011), Mar. Drugs, 9, 757-771.
[Kim 2012] Kim, S.H.; Ahn, Y.O.; Ahn, M.J.; Lee, H.S.; Kwak, S.S. Down-regulation of beta-carotene hydroxylase increases beta-carotene and total carotenoids enhancing salt stress tolerance in transgenic cultured cells of sweetpotato (2012), Phytochemistry, 74, 69-78.
[Lv 2012] Lv, M.Z.; Chao, D.Y.; Shan, J.X.; Zhu, M.Z.; Shi, M.; Gao, J.P.; Lin, H.X. Rice carotenoid beta-ring hydroxylase CYP97A4 is involved in lutein biosynthesis (2012), Plant Cell Physiol., 53, 987-1002.
[Zhao 2011] Zhao, D.; Zhou, C.; Sheng, Y.; Liang, G.; Tao, J. Molecular cloning and expression of phytoene synthase, lycopene beta-cyclase, and beta-carotene hydroxylase genes in persimmon (Diospyros kaki L.) fruits (2011), Plant Mol. Biol. Rep., 29, 345-351.
[Quinlan 2012] Quinlan, R.; Shumskaya, M.; Bradbury, L.; Beltran, J.; Ma, C.; Kennelly, E.; Wurtzel, E. Synergistic interactions between carotene ring hydroxylases drive lutein formation in plant carotenoid biosynthesis (2012), Plant Physiol., 160, 204-214.
[Borovsky 2013] Borovsky, Y.; Tadmor, Y.; Bar, E.; Meir, A.; Lewinsohn, E.; Paran, I. Induced mutation in beta-CAROTENE HYDROXYLASE results in accumulation of beta-carotene and conversion of red to orange color in pepper fruit (2013), Theor. Appl. Genet., 126, 557-565.
[Zhou 2017] Zhou, P.; Xie, W.; Li, A.; Wang, F.; Yao, Z.; Bian, Q.; Zhu, Y.; Yu, H.; Ye, L. Alleviation of metabolic bottleneck by combinatorial engineering enhanced astaxanthin synthesis in Saccharomyces cerevisiae (2017), Enzyme Microb. Technol., 100, 28-36 .
[Wang 2017] Wang, R.; Gu, X.; Yao, M.; Pan, C.; Liu, H.; Xiao, W.; Wang, Y.; Yuan, Y. Engineering of beta-carotene hydroxylase and ketolase for astaxanthin overproduction in Saccharomyces cerevisiae (2017), Front. Chem. Sci. Engin., 11, 89-99 .
[Lu 2017] Lu, Q.; Bu, Y.F.; Liu, J.Z. Metabolic engineering of Escherichia coli for producing astaxanthin as the predominant carotenoid (2017), Mar. Drugs, 15, E296 .
[Simon 2016] Simon, D.; Anila, N.; Gayathri, K.; Sarada, R. Heterologous expression of beta-carotene hydroxylase in Dunaliella salina by Agrobacterium-mediated genetic transformation (2016), Algal Res., 18, 257-265 .
[Chang 2015] Chang, J.; Thia, C.; Lin, H.; Liu, H.; Ho, F.; Wu, J.; Shih, M.; Li, W.; Huang, C. Integrating an algal beta-carotene hydroxylase gene into a designed carotenoid-biosynthesis pathway increases carotenoid production in yeast (2015), Biores. Technol., 184, 2-8 .
[Wu 2014] Wu, J.; Ji, J.; Wang, G.; Li, Z.; Diao, J.; Wu, G. Cloning and characterization of a novel beta-carotene hydroxylase gene from Lycium barbarum and its expression in Escherichia coli (2014), Biotechnol. Appl. Biochem., 61, 637-645 .
[Zhao 2014] Zhao, Q.; Wang, G.; Ji, J.; Jin, C.; Wu, W.; Zhao, J. Over-expression of Arabidopsis thaliana beta-carotene hydroxylase (chyB) gene enhances drought tolerance in transgenic tobacco (2014), J. Plant Biochem. Biotechnol., 23, 190-198 .
[Henke 2016] Henke, N.; Heider, S.; Peters-Wendisch, P.; Wendisch, V. Production of the marine carotenoid astaxanthin by metabolically engineered Corynebacterium glutamicum (2016), Mar. Drugs, 14, 124 .
[Zunjare 2017] Zunjare, R.; Hossain, F.; Muthusamy, V.; Baveja, A.; Chauhan, H.; Thirunavukkarasu, N.; Saha, S.; Gupta, H. Influence of rare alleles of beta-carotene hydroxylase and lycopene epsilon cyclase genes on accumulation of provitamin A carotenoids in maize kernels (2017), Plant Breed., 136, 872-880 .
[Wu 2015] Wu, J.; Ji, J.; Wang, G.; Wu, G.; Diao, J.; Li, Z.; Chen, X.; Chen, Y.; Luo, L. Ectopic expression of the Lycium barbarum beta-carotene hydroxylase gene (chyb) enhances drought and salt stress resistance by increasing xanthophyll cycle pool in tobacco (2015), Plant Cell, 121, 559-569 .
[Kang 2017] Kang, L.; Ji, C.Y.; Kim, S.H.; Ke, Q.; Park, S.C.; Kim, H.S.; Lee, H.U.; Lee, J.S.; Park, W.S.; Ahn, M.J.; Lee, H.S.; Deng, X.; Kwak, S.S. Suppression of the beta-carotene hydroxylase gene increases beta-carotene content and tolerance to abiotic stress in transgenic sweetpotato plants (2017), Plant Physiol. Biochem., 117, 24-33 .
[Kilcrease 2015] Kilcrease, J.; Rodriguez-Uribe, L.; Richins, R.; Arcos, J.; Victorino, J.; O'Connell, M. Correlations of carotenoid content and transcript abundances for fibrillin and carotenogenic enzymes in Capsicum annum fruit pericarp (2015), Plant Sci., 232, 57-66 .
[Tao 2006] Tao, L.; Rouviere, P.E.; Cheng, Q. A carotenoid synthesis gene cluster from a non-marine Brevundimonas that synthesizes hydroxylated astaxanthin (2006), Gene, 379, 101-108 .
[Martin 2008] Martin, J.F.; Gudina, E.; Barredo, J.L. Conversion of beta-carotene into astaxanthin Two separate enzymes or a bifunctional hydroxylase-ketolase protein? (2008), Microb. Cell Fact., 7, 3 .
[Shindo 2008] Shindo, K.; Hasunuma, T.; Asagi, E.; Sano, A.; Hotta, E.; Minemura, N.; Miyake, C.; Maoka, T.; Misawa, N. 4-Ketoantheraxanthin, a novel carotenoid produced by the combination of the bacterial enzyme beta-carotene ketolase CrtW and endogenous carotenoid biosynthetic enzymes in higher plants (2008), Tetrahedron Lett., 49, 3294-3296 .